Cyp1b1 (MGI:MGI:88590)
GO-CAM causal activity model. Organism: Mus musculus.

Annotated activities:
- Cyp1b1 acts causally upstream of or within toxin metabolic process [PMID 17166882]
- Cyp1b1 acts causally upstream of or within not dibenzo-p-dioxin metabolic process [PMID 16636061]
- Cyp1b1 acts causally upstream of or within angiogenesis [PMID 19005183]
- Cyp1b1 acts causally upstream of or within response to toxic substance [PMID 16377763]
- Cyp1b1 acts causally upstream of or within obsolete cellular response to organic cyclic compound [PMID 23275542]
- Cyp1b1 acts causally upstream of or within endothelial cell migration (occurs in capillary endothelium; results in movement of blood vessel endothelial cell) [PMID 19005183]
- Cyp1b1 acts causally upstream of or within retina vasculature development in camera-type eye (results in development of capillary endothelium) [PMID 19005183]
- Cyp1b1 acts causally upstream of or within benzene-containing compound metabolic process [PMID 1910294]
- Cyp1b1 acts causally upstream of or within endothelial cell-cell adhesion [PMID 19005183]
- Cyp1b1 acts causally upstream of or within endothelial cell migration (occurs in retina blood vessel; results in movement of blood vessel endothelial cell) [PMID 19005183]
- Cyp1b1 acts causally upstream of or within toxin metabolic process (occurs in fibroblast) [PMID 10051580]
- Cyp1b1 acts causally upstream of or within benzene-containing compound metabolic process (occurs in fibroblast) [PMID 10051580]
- Cyp1b1 acts causally upstream of or within retina vasculature development in camera-type eye (results in development of retina blood vessel) [PMID 19005183]
- Cyp1b1 has oxidoreductase activity, acting on paired donors, with incorporation or reduction of molecular oxygen, reduced flavin or flavoprotein as one donor, and incorporation of one atom of oxygen [GO_REF:0000008]